Organism: Rattus norvegicus (Rat)

Sub-pathway: glutaryl-CoA from L-lysine
Step 1 of 6: Alpha-aminoadipic semialdehyde synthase, mitochondrial, gene Aass, UniProt A2VCW9, EC 1.5.1.8, 1.5.1.9
  L-lysine + 2-oxoglutarate + NADPH + H(+) => L-saccharopine + NADP(+) + H2O [RHEA:19373]
  L-saccharopine + NAD(+) + H2O => (S)-2-amino-6-oxohexanoate + L-glutamate + NADH + H(+) [RHEA:24520]
  Location: Mitochondrion
  Evidence for the pathway: by similarity
Step 2 of 6: Alpha-aminoadipic semialdehyde synthase, mitochondrial, gene Aass, UniProt A2VCW9, EC 1.5.1.8, 1.5.1.9
  L-lysine + 2-oxoglutarate + NADPH + H(+) => L-saccharopine + NADP(+) + H2O [RHEA:19373]
  L-saccharopine + NAD(+) + H2O => (S)-2-amino-6-oxohexanoate + L-glutamate + NADH + H(+) [RHEA:24520]
  Location: Mitochondrion
  Evidence for the pathway: by similarity
Step 4 of 6: Kynurenine/alpha-aminoadipate aminotransferase, mitochondrial, gene Aadat, UniProt Q64602, EC 2.6.1.39, 2.6.1.4, 2.6.1.63, 2.6.1.7, 2.6.1.73
  L-kynurenine + 2-oxoglutarate => kynurenate + L-glutamate + H2O [RHEA:65560] PMID:7493966
  L-2-aminoadipate + 2-oxoglutarate => 2-oxoadipate + L-glutamate [RHEA:12601] PMID:7493966
  glycine + 2-oxoglutarate = glyoxylate + L-glutamate [RHEA:14089]
  L-kynurenine + glyoxylate => kynurenate + glycine + H2O [RHEA:65896]
  3-hydroxy-L-kynurenine + glyoxylate => xanthurenate + glycine + H2O [RHEA:65900] PMID:7493966
  2-oxohexanoate + L-kynurenine => L-2-aminohexanoate + kynurenate + H2O [RHEA:66060]
  3-phenylpyruvate + L-kynurenine => kynurenate + L-phenylalanine + H2O [RHEA:66092] PMID:7493966
  4-methylsulfanyl-2-oxobutanoate + L-kynurenine => kynurenate + L-methionine + H2O [RHEA:69096]
  2-oxo-3-sulfanylpropanoate + L-kynurenine => kynurenate + L-cysteine + H2O [RHEA:69104]
  indole-3-pyruvate + L-kynurenine => kynurenate + L-tryptophan + H2O [RHEA:66052]
  2-oxopentanoate + L-kynurenine => L-2-aminopentanoate + kynurenate + H2O [RHEA:66076]
  4-methyl-2-oxopentanoate + L-kynurenine => kynurenate + L-leucine + H2O [RHEA:66068]
  glyoxylate + L-methionine = 4-methylsulfanyl-2-oxobutanoate + glycine [RHEA:22884]
  L-2-aminoadipate + glyoxylate => 2-oxoadipate + glycine [RHEA:69112]
  L-tyrosine + glyoxylate = 3-(4-hydroxyphenyl)pyruvate + glycine [RHEA:69116]
  glyoxylate + L-phenylalanine = 3-phenylpyruvate + glycine [RHEA:69120]
  L-tryptophan + glyoxylate = indole-3-pyruvate + glycine [RHEA:69124]
  L-leucine + glyoxylate = 4-methyl-2-oxopentanoate + glycine [RHEA:69128]
  2-oxobutanoate + L-kynurenine => (2S)-2-aminobutanoate + kynurenate + H2O [RHEA:66044] PMID:7493966
  2-oxoadipate + L-kynurenine => L-2-aminoadipate + kynurenate + H2O [RHEA:70047] PMID:7493966
  2-oxoadipate + L-kynurenine => 4-(2-aminophenyl)-2,4-dioxobutanoate + L-2-aminoadipate [RHEA:70051] PMID:7493966
  Cofactors: pyridoxal 5'-phosphate
  Location: Mitochondrion
Step 6 of 6: Dihydrolipoyllysine-residue succinyltransferase component of 2-oxoglutarate dehydrogenase complex, mitochondrial, gene Dlst, UniProt Q01205, EC 2.3.1.61
  N(6)-[(R)-S(8)-succinyldihydrolipoyl]-L-lysyl-[protein] + CoA => N(6)-[(R)-dihydrolipoyl]-L-lysyl-[protein] + succinyl-CoA [RHEA:15213]
  Cofactors: (R)-lipoate
  Location: Mitochondrion matrix. Nucleus
  Function: Dihydrolipoamide succinyltransferase (E2) component of the 2-oxoglutarate dehydrogenase complex (By similarity). The 2-oxoglutarate dehydrogenase complex catalyzes the overall conversion of 2-oxoglutarate to succinyl-CoA and CO(2) (By similarity). The 2-oxoglutarate dehydrogenase complex is mainly active in the mitochondrion. A fraction of the 2-oxoglutarate dehydrogenase complex also localizes in the nucleus and is required for lysine succinylation of histones: associates with KAT2A on chromatin and provides succinyl-CoA to histone succinyltransferase KAT2A (By similarity).

Pathway: L-lysine degradation via saccharopine pathway (amino-acid degradation) in Rattus norvegicus (Rat).
